Organism: Aedes albopictus (Asian tiger mosquito) (Stegomyia albopicta)

Sub-pathway: 5,6,7,8-tetrahydrofolate from 7,8-dihydrofolate
Step 1 of 1: Dihydrofolate reductase, gene DHFR, UniProt P28019, EC 1.5.1.3
  (6S)-5,6,7,8-tetrahydrofolate + NADP(+) = 7,8-dihydrofolate + NADPH + H(+) [RHEA:15009]
  Function: Key enzyme in folate metabolism. Catalyzes an essential reaction for de novo glycine and purine synthesis, and for DNA precursor synthesis (By similarity).

Pathway: tetrahydrofolate biosynthesis (cofactor biosynthesis) in Aedes albopictus (Asian tiger mosquito) (Stegomyia albopicta).
